Pathway: fatty acid biosynthesis
Organism: Staphylococcus aureus (strain MSSA476)

Class: Lipid metabolism

Member: Acyl carrier protein, gene acpP (SAS1166), UniProt Q6G9Y1
  Location: Cytoplasm
  Function: Carrier of the growing fatty acid chain in fatty acid biosynthesis.
  Evidence for the pathway: by sequence model
Member: Malonyl CoA-acyl carrier protein transacylase, gene fabD (SAS1164), UniProt Q6G9Y3, EC 2.3.1.39
  holo-[ACP] + malonyl-CoA = malonyl-[ACP] + CoA [RHEA:41792]
Member: 3-oxoacyl-[acyl-carrier-protein] synthase 2, gene fabF (SAS0854), UniProt Q6GAU2, EC 2.3.1.179
  a fatty acyl-[ACP] + malonyl-[ACP] + H(+) = a 3-oxoacyl-[ACP] + holo-[ACP] + CO2 [RHEA:22836]
  (9Z)-hexadecenoyl-[ACP] + malonyl-[ACP] + H(+) = 3-oxo-(11Z)-octadecenoyl-[ACP] + holo-[ACP] + CO2 [RHEA:55040]
  Evidence for the pathway: by similarity
Member: 3-oxoacyl-[acyl-carrier-protein] reductase FabG, gene fabG (SAS1165), UniProt Q6G9Y2, EC 1.1.1.100
  a (3R)-hydroxyacyl-[ACP] + NADP(+) = a 3-oxoacyl-[ACP] + NADPH + H(+) [RHEA:17397]
Member: Beta-ketoacyl-[acyl-carrier-protein] synthase III, gene fabH (SAS0853), UniProt Q6GAU3, EC 2.3.1.180
  malonyl-[ACP] + acetyl-CoA + H(+) = 3-oxobutanoyl-[ACP] + CO2 + CoA [RHEA:12080]
  Location: Cytoplasm
  Function: Catalyzes the condensation reaction of fatty acid synthesis by the addition to an acyl acceptor of two carbons from malonyl-ACP. Catalyzes the first condensation reaction which initiates fatty acid synthesis and may therefore play a role in governing the total rate of fatty acid production. Possesses both acetoacetyl-ACP synthase and acetyl transacylase activities. Its substrate specificity determines the biosynthesis of branched-chain and/or straight-chain of fatty acids.
  Evidence for the pathway: by sequence model
